Receptor: CDHR5
Organism: Homo sapiens
Protein name: Cadherin-related family member 5

Ligands in cell-cell communication lists:
1. CDHR2 (Cadherin-related family member 2): listed by NicheNet v1; predicted